1-Methyl-3-isobutylxanthine (part 9 of 34)
Homo sapiens, Comparative Toxicogenomics Database, MeSH D015056

- [INS protein co-treated with Dexamethasone co-treated with 1-Methyl-3-isobutylxanthine co-treated with Indomethacin co-treated with bisphenol F] results in increased expression of DNAJB9 mRNA (PMID 28628672)
- [INS protein co-treated with Dexamethasone co-treated with 1-Methyl-3-isobutylxanthine co-treated with Indomethacin co-treated with bisphenol S] results in increased expression of DNAJB9 mRNA (PMID 28628672)
- [INS protein co-treated with Dexamethasone co-treated with 1-Methyl-3-isobutylxanthine co-treated with Indomethacin co-treated with bisphenol F] results in increased expression of DNAJC14 mRNA (PMID 28628672)
- [INS protein co-treated with Dexamethasone co-treated with 1-Methyl-3-isobutylxanthine co-treated with Indomethacin co-treated with bisphenol A] results in increased expression of DNAJC19 mRNA (PMID 28628672)
- [INS protein co-treated with Dexamethasone co-treated with 1-Methyl-3-isobutylxanthine co-treated with Indomethacin co-treated with bisphenol A] results in increased expression of DNAJC27 mRNA (PMID 28628672)
- [INS protein co-treated with Dexamethasone co-treated with 1-Methyl-3-isobutylxanthine co-treated with Indomethacin co-treated with bisphenol A] results in increased expression of DNAJC4 mRNA (PMID 28628672)
- [INS protein co-treated with Dexamethasone co-treated with 1-Methyl-3-isobutylxanthine co-treated with Indomethacin co-treated with bisphenol F] results in increased expression of DNAJC4 mRNA (PMID 28628672)
- [INS protein co-treated with Dexamethasone co-treated with 1-Methyl-3-isobutylxanthine co-treated with Indomethacin co-treated with bisphenol S] results in increased expression of DNAJC4 mRNA (PMID 28628672)
- [INS protein co-treated with Dexamethasone co-treated with 1-Methyl-3-isobutylxanthine co-treated with Indomethacin co-treated with bisphenol S] results in increased expression of DNAL1 mRNA (PMID 28628672)
- [INS protein co-treated with Dexamethasone co-treated with 1-Methyl-3-isobutylxanthine co-treated with Indomethacin co-treated with bisphenol A] results in increased expression of DNAL4 mRNA (PMID 28628672)
- [INS protein co-treated with Dexamethasone co-treated with 1-Methyl-3-isobutylxanthine co-treated with Indomethacin co-treated with bisphenol A] results in decreased expression of DNHD1 mRNA (PMID 28628672)
- [INS protein co-treated with Dexamethasone co-treated with 1-Methyl-3-isobutylxanthine co-treated with Indomethacin co-treated with bisphenol S] results in decreased expression of DNHD1 mRNA (PMID 28628672)
- [INS protein co-treated with Dexamethasone co-treated with 1-Methyl-3-isobutylxanthine co-treated with Indomethacin co-treated with bisphenol A] results in decreased expression of DNM1L mRNA (PMID 28628672)
- [INS protein co-treated with Dexamethasone co-treated with 1-Methyl-3-isobutylxanthine co-treated with Indomethacin co-treated with bisphenol A] results in increased expression of DOCK11 mRNA (PMID 28628672)
- [INS protein co-treated with Dexamethasone co-treated with 1-Methyl-3-isobutylxanthine co-treated with Indomethacin co-treated with bisphenol S] results in increased expression of DOCK11 mRNA (PMID 28628672)
- [INS protein co-treated with Dexamethasone co-treated with 1-Methyl-3-isobutylxanthine co-treated with Indomethacin co-treated with bisphenol F] results in increased expression of DOCK7 mRNA (PMID 28628672)
- [INS protein co-treated with Dexamethasone co-treated with 1-Methyl-3-isobutylxanthine co-treated with Indomethacin co-treated with bisphenol A] results in decreased expression of DOK5 mRNA (PMID 28628672)
- [INS protein co-treated with Dexamethasone co-treated with 1-Methyl-3-isobutylxanthine co-treated with Indomethacin co-treated with bisphenol F] results in increased expression of DOLK mRNA (PMID 28628672)
- [INS protein co-treated with Dexamethasone co-treated with 1-Methyl-3-isobutylxanthine co-treated with Indomethacin co-treated with bisphenol F] results in increased expression of DOLPP1 mRNA (PMID 28628672)
- [INS protein co-treated with Dexamethasone co-treated with 1-Methyl-3-isobutylxanthine co-treated with Indomethacin co-treated with bisphenol S] results in decreased expression of DONSON mRNA (PMID 28628672)
- [INS protein co-treated with Dexamethasone co-treated with 1-Methyl-3-isobutylxanthine co-treated with Indomethacin co-treated with bisphenol A] results in decreased expression of DPAGT1 mRNA (PMID 28628672)
- [INS protein co-treated with Dexamethasone co-treated with 1-Methyl-3-isobutylxanthine co-treated with Indomethacin co-treated with bisphenol S] results in decreased expression of DPAGT1 mRNA (PMID 28628672)
- [INS protein co-treated with Dexamethasone co-treated with 1-Methyl-3-isobutylxanthine co-treated with Indomethacin co-treated with bisphenol F] results in increased expression of DPM2 mRNA (PMID 28628672)
- [INS protein co-treated with Dexamethasone co-treated with 1-Methyl-3-isobutylxanthine co-treated with Indomethacin co-treated with bisphenol F] results in decreased expression of DPP9 mRNA (PMID 28628672)
- [INS protein co-treated with Dexamethasone co-treated with 1-Methyl-3-isobutylxanthine co-treated with Indomethacin co-treated with bisphenol S] results in decreased expression of DPP9 mRNA (PMID 28628672)
- [INS protein co-treated with Dexamethasone co-treated with 1-Methyl-3-isobutylxanthine co-treated with Indomethacin] results in increased expression of DPT mRNA (PMID 28628672)
- [INS protein co-treated with Dexamethasone co-treated with 1-Methyl-3-isobutylxanthine co-treated with Indomethacin co-treated with bisphenol F] results in increased expression of DPY19L1P1 mRNA (PMID 28628672)
- [INS protein co-treated with Dexamethasone co-treated with 1-Methyl-3-isobutylxanthine co-treated with Indomethacin] results in decreased expression of DPYSL3 mRNA (PMID 28628672)
- [INS protein co-treated with Dexamethasone co-treated with 1-Methyl-3-isobutylxanthine co-treated with Indomethacin co-treated with bisphenol S] results in increased expression of DRAM2 mRNA (PMID 28628672)
- [INS protein co-treated with Dexamethasone co-treated with 1-Methyl-3-isobutylxanthine co-treated with Indomethacin co-treated with bisphenol A] results in decreased expression of DRAP1 mRNA (PMID 28628672)
- [INS protein co-treated with Dexamethasone co-treated with 1-Methyl-3-isobutylxanthine co-treated with Indomethacin co-treated with bisphenol S] results in decreased expression of DRAP1 mRNA (PMID 28628672)
- [INS protein co-treated with Dexamethasone co-treated with 1-Methyl-3-isobutylxanthine co-treated with Indomethacin co-treated with bisphenol A] results in increased expression of DRC9 mRNA (PMID 28628672)
- [INS protein co-treated with Dexamethasone co-treated with 1-Methyl-3-isobutylxanthine co-treated with Indomethacin co-treated with bisphenol F] results in increased expression of DRC9 mRNA (PMID 28628672)
- [INS protein co-treated with Dexamethasone co-treated with 1-Methyl-3-isobutylxanthine co-treated with Indomethacin co-treated with bisphenol S] results in increased expression of DRC9 mRNA (PMID 28628672)
- [INS protein co-treated with Dexamethasone co-treated with 1-Methyl-3-isobutylxanthine co-treated with Indomethacin co-treated with bisphenol F] results in increased expression of DRG2 mRNA (PMID 28628672)
- [INS protein co-treated with Dexamethasone co-treated with 1-Methyl-3-isobutylxanthine co-treated with Indomethacin] results in decreased expression of DSP mRNA (PMID 28628672)
- [INS protein co-treated with Dexamethasone co-treated with 1-Methyl-3-isobutylxanthine co-treated with Indomethacin co-treated with bisphenol A] results in decreased expression of DST mRNA (PMID 28628672)
- [INS protein co-treated with Dexamethasone co-treated with 1-Methyl-3-isobutylxanthine co-treated with Indomethacin co-treated with bisphenol F] results in decreased expression of DST mRNA (PMID 28628672)
- [INS protein co-treated with Dexamethasone co-treated with 1-Methyl-3-isobutylxanthine co-treated with Indomethacin co-treated with bisphenol S] results in decreased expression of DST mRNA (PMID 28628672)
- [INS protein co-treated with Dexamethasone co-treated with 1-Methyl-3-isobutylxanthine co-treated with Indomethacin co-treated with bisphenol A] results in decreased expression of DUSP5 mRNA (PMID 28628672)
- [INS protein co-treated with Dexamethasone co-treated with 1-Methyl-3-isobutylxanthine co-treated with Indomethacin] results in increased expression of DUSP6 mRNA (PMID 28628672)
- [INS protein co-treated with Dexamethasone co-treated with 1-Methyl-3-isobutylxanthine co-treated with Indomethacin co-treated with bisphenol S] results in decreased expression of DUSP9 mRNA (PMID 28628672)
- [INS protein co-treated with Dexamethasone co-treated with 1-Methyl-3-isobutylxanthine co-treated with Indomethacin co-treated with bisphenol F] results in increased expression of DVL2 mRNA (PMID 28628672)
- [INS protein co-treated with Dexamethasone co-treated with 1-Methyl-3-isobutylxanthine co-treated with Indomethacin co-treated with bisphenol A] results in decreased expression of DYNC1H1 mRNA (PMID 28628672)
- [INS protein co-treated with Dexamethasone co-treated with 1-Methyl-3-isobutylxanthine co-treated with Indomethacin co-treated with bisphenol F] results in decreased expression of DYNC1H1 mRNA (PMID 28628672)
- [INS protein co-treated with Dexamethasone co-treated with 1-Methyl-3-isobutylxanthine co-treated with Indomethacin co-treated with bisphenol S] results in decreased expression of DYNC1H1 mRNA (PMID 28628672)
- [INS protein co-treated with Dexamethasone co-treated with 1-Methyl-3-isobutylxanthine co-treated with Indomethacin co-treated with bisphenol F] results in increased expression of DYNC1I2 mRNA (PMID 28628672)
- [INS protein co-treated with Dexamethasone co-treated with 1-Methyl-3-isobutylxanthine co-treated with Indomethacin co-treated with bisphenol S] results in increased expression of DYNLT3 mRNA (PMID 28628672)
- [INS protein co-treated with Dexamethasone co-treated with 1-Methyl-3-isobutylxanthine co-treated with Indomethacin co-treated with bisphenol S] results in increased expression of DYRK2 mRNA (PMID 28628672)
- [INS protein co-treated with Dexamethasone co-treated with 1-Methyl-3-isobutylxanthine co-treated with Indomethacin co-treated with bisphenol S] results in increased expression of DYRK4 mRNA (PMID 28628672)
- [INS protein co-treated with Dexamethasone co-treated with 1-Methyl-3-isobutylxanthine co-treated with Indomethacin co-treated with bisphenol F] results in increased expression of DZIP3 mRNA (PMID 28628672)
- [INS protein co-treated with Dexamethasone co-treated with 1-Methyl-3-isobutylxanthine co-treated with Indomethacin co-treated with bisphenol F] results in increased expression of EAPP mRNA (PMID 28628672)
- [INS protein co-treated with Dexamethasone co-treated with 1-Methyl-3-isobutylxanthine co-treated with Indomethacin co-treated with bisphenol S] results in increased expression of EAPP mRNA (PMID 28628672)
- [INS protein co-treated with Dexamethasone co-treated with 1-Methyl-3-isobutylxanthine co-treated with Indomethacin co-treated with bisphenol A] results in increased expression of EBF1 mRNA (PMID 28628672)
- [INS protein co-treated with Dexamethasone co-treated with 1-Methyl-3-isobutylxanthine co-treated with Indomethacin co-treated with bisphenol A] results in increased expression of EBF3 mRNA (PMID 28628672)
- [INS protein co-treated with Dexamethasone co-treated with 1-Methyl-3-isobutylxanthine co-treated with Indomethacin co-treated with bisphenol F] results in increased expression of EBF3 mRNA (PMID 28628672)
- [INS protein co-treated with Dexamethasone co-treated with 1-Methyl-3-isobutylxanthine co-treated with Indomethacin co-treated with bisphenol A] results in decreased expression of EBLN2 mRNA (PMID 28628672)
- [INS protein co-treated with Dexamethasone co-treated with 1-Methyl-3-isobutylxanthine co-treated with Indomethacin co-treated with bisphenol S] results in decreased expression of EBLN2 mRNA (PMID 28628672)
- [INS protein co-treated with Dexamethasone co-treated with 1-Methyl-3-isobutylxanthine co-treated with Indomethacin co-treated with bisphenol A] results in decreased expression of ECHDC1 mRNA (PMID 28628672)
- [INS protein co-treated with Dexamethasone co-treated with 1-Methyl-3-isobutylxanthine co-treated with Indomethacin co-treated with bisphenol A] results in increased expression of ECM2 mRNA (PMID 28628672)
- [INS protein co-treated with Dexamethasone co-treated with 1-Methyl-3-isobutylxanthine co-treated with Indomethacin co-treated with bisphenol A] results in increased expression of EDA mRNA (PMID 28628672)
- [INS protein co-treated with Dexamethasone co-treated with 1-Methyl-3-isobutylxanthine co-treated with Indomethacin co-treated with bisphenol F] results in decreased expression of EDARADD mRNA (PMID 28628672)
- [INS protein co-treated with Dexamethasone co-treated with 1-Methyl-3-isobutylxanthine co-treated with Indomethacin co-treated with bisphenol F] results in increased expression of EDC3 mRNA (PMID 28628672)
- [INS protein co-treated with Dexamethasone co-treated with 1-Methyl-3-isobutylxanthine co-treated with Indomethacin co-treated with bisphenol F] results in decreased expression of EDEM1 mRNA (PMID 28628672)
- [INS protein co-treated with Dexamethasone co-treated with 1-Methyl-3-isobutylxanthine co-treated with Indomethacin co-treated with bisphenol A] results in increased expression of EDEM2 mRNA (PMID 28628672)
- [INS protein co-treated with Dexamethasone co-treated with 1-Methyl-3-isobutylxanthine co-treated with Indomethacin co-treated with bisphenol F] results in increased expression of EDEM2 mRNA (PMID 28628672)
- [INS protein co-treated with Dexamethasone co-treated with 1-Methyl-3-isobutylxanthine co-treated with Indomethacin co-treated with bisphenol A] results in increased expression of EDEM3 mRNA (PMID 28628672)
- [INS protein co-treated with Dexamethasone co-treated with 1-Methyl-3-isobutylxanthine co-treated with Indomethacin co-treated with bisphenol A] results in increased expression of EDNRB mRNA (PMID 28628672)
- [INS protein co-treated with Dexamethasone co-treated with 1-Methyl-3-isobutylxanthine co-treated with Indomethacin] results in increased expression of EDNRB mRNA (PMID 28628672)
- [INS protein co-treated with Dexamethasone co-treated with 1-Methyl-3-isobutylxanthine co-treated with Indomethacin co-treated with bisphenol F] results in decreased expression of EEF1A1 mRNA (PMID 28628672)
- [INS protein co-treated with Dexamethasone co-treated with 1-Methyl-3-isobutylxanthine co-treated with Indomethacin co-treated with bisphenol F] results in decreased expression of EEF1A1P22 mRNA (PMID 28628672)
- [INS protein co-treated with Dexamethasone co-treated with 1-Methyl-3-isobutylxanthine co-treated with Indomethacin co-treated with bisphenol F] results in decreased expression of EEF1B2 mRNA (PMID 28628672)
- [INS protein co-treated with Dexamethasone co-treated with 1-Methyl-3-isobutylxanthine co-treated with Indomethacin co-treated with bisphenol A] results in decreased expression of EEF2 mRNA (PMID 28628672)
- [INS protein co-treated with Dexamethasone co-treated with 1-Methyl-3-isobutylxanthine co-treated with Indomethacin co-treated with bisphenol F] results in decreased expression of EEF2 mRNA (PMID 28628672)
- [INS protein co-treated with Dexamethasone co-treated with 1-Methyl-3-isobutylxanthine co-treated with Indomethacin co-treated with bisphenol S] results in decreased expression of EEF2 mRNA (PMID 28628672)
- [INS protein co-treated with Dexamethasone co-treated with 1-Methyl-3-isobutylxanthine co-treated with Indomethacin co-treated with bisphenol S] results in increased expression of EFEMP1 mRNA (PMID 28628672)
- [INS protein co-treated with Dexamethasone co-treated with 1-Methyl-3-isobutylxanthine co-treated with Indomethacin co-treated with bisphenol A] results in increased expression of EFNB1 mRNA (PMID 28628672)
- [INS protein co-treated with Dexamethasone co-treated with 1-Methyl-3-isobutylxanthine co-treated with Indomethacin co-treated with bisphenol F] results in increased expression of EFNB1 mRNA (PMID 28628672)
- [INS protein co-treated with Dexamethasone co-treated with 1-Methyl-3-isobutylxanthine co-treated with Indomethacin co-treated with bisphenol A] results in increased expression of EFS mRNA (PMID 28628672)
- [INS protein co-treated with Dexamethasone co-treated with 1-Methyl-3-isobutylxanthine co-treated with Indomethacin co-treated with bisphenol A] results in decreased expression of EFTUD2 mRNA (PMID 28628672)
- [INS protein co-treated with Dexamethasone co-treated with 1-Methyl-3-isobutylxanthine co-treated with Indomethacin co-treated with bisphenol A] results in increased expression of EGFLAM mRNA (PMID 28628672)
- [INS protein co-treated with Dexamethasone co-treated with 1-Methyl-3-isobutylxanthine co-treated with Indomethacin co-treated with bisphenol F] results in increased expression of EGFLAM mRNA (PMID 28628672)
- [INS protein co-treated with Dexamethasone co-treated with 1-Methyl-3-isobutylxanthine co-treated with Indomethacin co-treated with bisphenol S] results in decreased expression of EHBP1 mRNA (PMID 28628672)
- [INS protein co-treated with Dexamethasone co-treated with 1-Methyl-3-isobutylxanthine co-treated with Indomethacin co-treated with bisphenol F] results in increased expression of EID2 mRNA (PMID 28628672)
- [INS protein co-treated with Dexamethasone co-treated with 1-Methyl-3-isobutylxanthine co-treated with Indomethacin co-treated with bisphenol A] results in decreased expression of EID3 mRNA (PMID 28628672)
- [INS protein co-treated with Dexamethasone co-treated with 1-Methyl-3-isobutylxanthine co-treated with Indomethacin co-treated with bisphenol S] results in decreased expression of EID3 mRNA (PMID 28628672)
- [INS protein co-treated with Dexamethasone co-treated with 1-Methyl-3-isobutylxanthine co-treated with Indomethacin co-treated with bisphenol F] results in increased expression of EIF1AD mRNA (PMID 28628672)
- [INS protein co-treated with Dexamethasone co-treated with 1-Methyl-3-isobutylxanthine co-treated with Indomethacin co-treated with bisphenol F] results in decreased expression of EIF2B5 mRNA (PMID 28628672)
- [INS protein co-treated with Dexamethasone co-treated with 1-Methyl-3-isobutylxanthine co-treated with Indomethacin co-treated with bisphenol F] results in decreased expression of EIF3A mRNA (PMID 28628672)
- [INS protein co-treated with Dexamethasone co-treated with 1-Methyl-3-isobutylxanthine co-treated with Indomethacin co-treated with bisphenol S] results in decreased expression of EIF3A mRNA (PMID 28628672)
- [INS protein co-treated with Dexamethasone co-treated with 1-Methyl-3-isobutylxanthine co-treated with Indomethacin co-treated with bisphenol F] results in decreased expression of EIF3L mRNA (PMID 28628672)
- [INS protein co-treated with Dexamethasone co-treated with 1-Methyl-3-isobutylxanthine co-treated with Indomethacin co-treated with bisphenol F] results in increased expression of EIF4E mRNA (PMID 28628672)
- [INS protein co-treated with Dexamethasone co-treated with 1-Methyl-3-isobutylxanthine co-treated with Indomethacin co-treated with bisphenol F] results in increased expression of EIF4EBP2 mRNA (PMID 28628672)
- [INS protein co-treated with Dexamethasone co-treated with 1-Methyl-3-isobutylxanthine co-treated with Indomethacin co-treated with bisphenol F] results in increased expression of EIF4ENIF1 mRNA (PMID 28628672)
- [INS protein co-treated with Dexamethasone co-treated with 1-Methyl-3-isobutylxanthine co-treated with Indomethacin co-treated with bisphenol A] results in decreased expression of EIF4G1 mRNA (PMID 28628672)
- [INS protein co-treated with Dexamethasone co-treated with 1-Methyl-3-isobutylxanthine co-treated with Indomethacin co-treated with bisphenol F] results in decreased expression of EIF4G1 mRNA (PMID 28628672)
- [INS protein co-treated with Dexamethasone co-treated with 1-Methyl-3-isobutylxanthine co-treated with Indomethacin co-treated with bisphenol S] results in decreased expression of EIF4G1 mRNA (PMID 28628672)
- [INS protein co-treated with Dexamethasone co-treated with 1-Methyl-3-isobutylxanthine co-treated with Indomethacin co-treated with bisphenol F] results in decreased expression of EIF4G2 mRNA (PMID 28628672)
- [INS protein co-treated with Dexamethasone co-treated with 1-Methyl-3-isobutylxanthine co-treated with Indomethacin co-treated with bisphenol F] results in decreased expression of EIF4H mRNA (PMID 28628672)
- [INS protein co-treated with Dexamethasone co-treated with 1-Methyl-3-isobutylxanthine co-treated with Indomethacin co-treated with bisphenol A] results in decreased expression of EIF5A2 mRNA (PMID 28628672)
- [INS protein co-treated with Dexamethasone co-treated with 1-Methyl-3-isobutylxanthine co-treated with Indomethacin co-treated with bisphenol A] results in decreased expression of EIF6 mRNA (PMID 28628672)
- [INS protein co-treated with Dexamethasone co-treated with 1-Methyl-3-isobutylxanthine co-treated with Indomethacin co-treated with bisphenol F] results in decreased expression of EIF6 mRNA (PMID 28628672)
- [INS protein co-treated with Dexamethasone co-treated with 1-Methyl-3-isobutylxanthine co-treated with Indomethacin co-treated with bisphenol A] results in increased expression of ELAC1 mRNA (PMID 28628672)
- [INS protein co-treated with Dexamethasone co-treated with 1-Methyl-3-isobutylxanthine co-treated with Indomethacin co-treated with bisphenol F] results in increased expression of ELAC1 mRNA (PMID 28628672)
- [INS protein co-treated with Dexamethasone co-treated with 1-Methyl-3-isobutylxanthine co-treated with Indomethacin co-treated with bisphenol A] results in increased expression of ELANE mRNA (PMID 28628672)
- [INS protein co-treated with Dexamethasone co-treated with 1-Methyl-3-isobutylxanthine co-treated with Indomethacin co-treated with bisphenol A] results in increased expression of ELAPOR2 mRNA (PMID 28628672)
- [INS protein co-treated with Dexamethasone co-treated with 1-Methyl-3-isobutylxanthine co-treated with Indomethacin co-treated with bisphenol F] results in increased expression of ELAPOR2 mRNA (PMID 28628672)
- [INS protein co-treated with Dexamethasone co-treated with 1-Methyl-3-isobutylxanthine co-treated with Indomethacin co-treated with bisphenol S] results in increased expression of ELAPOR2 mRNA (PMID 28628672)
- [INS protein co-treated with Dexamethasone co-treated with 1-Methyl-3-isobutylxanthine co-treated with Indomethacin co-treated with bisphenol F] results in decreased expression of ELMO2 mRNA (PMID 28628672)
- [INS protein co-treated with Dexamethasone co-treated with 1-Methyl-3-isobutylxanthine co-treated with Indomethacin co-treated with bisphenol S] results in decreased expression of ELMO2 mRNA (PMID 28628672)
- [INS protein co-treated with Dexamethasone co-treated with 1-Methyl-3-isobutylxanthine co-treated with Indomethacin co-treated with bisphenol A] results in increased expression of ELMOD2 mRNA (PMID 28628672)
- [INS protein co-treated with Dexamethasone co-treated with 1-Methyl-3-isobutylxanthine co-treated with Indomethacin] results in increased expression of ELOVL5 mRNA (PMID 28628672)
- [INS protein co-treated with Dexamethasone co-treated with 1-Methyl-3-isobutylxanthine co-treated with Indomethacin co-treated with bisphenol F] results in decreased expression of ELOVL6 mRNA (PMID 28628672)
- [INS protein co-treated with Dexamethasone co-treated with 1-Methyl-3-isobutylxanthine co-treated with Indomethacin co-treated with bisphenol S] results in increased expression of ELP4 mRNA (PMID 28628672)
- [INS protein co-treated with Dexamethasone co-treated with 1-Methyl-3-isobutylxanthine co-treated with Indomethacin co-treated with bisphenol S] results in decreased expression of EMC1 mRNA (PMID 28628672)
- [INS protein co-treated with Dexamethasone co-treated with 1-Methyl-3-isobutylxanthine co-treated with Indomethacin co-treated with bisphenol A] results in decreased expression of EMC3-AS1 mRNA (PMID 28628672)
- [INS protein co-treated with Dexamethasone co-treated with 1-Methyl-3-isobutylxanthine co-treated with Indomethacin co-treated with bisphenol S] results in decreased expression of EMC3-AS1 mRNA (PMID 28628672)
- [INS protein co-treated with Dexamethasone co-treated with 1-Methyl-3-isobutylxanthine co-treated with Indomethacin co-treated with bisphenol S] results in increased expression of EMC9 mRNA (PMID 28628672)
- [INS protein co-treated with Dexamethasone co-treated with 1-Methyl-3-isobutylxanthine co-treated with Indomethacin co-treated with bisphenol S] results in increased expression of EMG1 mRNA (PMID 28628672)
- [INS protein co-treated with Dexamethasone co-treated with 1-Methyl-3-isobutylxanthine co-treated with Indomethacin co-treated with bisphenol A] results in decreased expression of EML4 mRNA (PMID 28628672)
- [Dexamethasone co-treated with 8-Bromo Cyclic Adenosine Monophosphate co-treated with 1-Methyl-3-isobutylxanthine] results in increased expression of EMP2 mRNA (PMID 16997883)
- [INS protein co-treated with Dexamethasone co-treated with 1-Methyl-3-isobutylxanthine co-treated with Indomethacin co-treated with bisphenol A] results in increased expression of EMP2 mRNA (PMID 28628672)
- [INS protein co-treated with Dexamethasone co-treated with 1-Methyl-3-isobutylxanthine co-treated with Indomethacin co-treated with bisphenol A] results in increased expression of EMX2 mRNA (PMID 28628672)
- [INS protein co-treated with Dexamethasone co-treated with 1-Methyl-3-isobutylxanthine co-treated with Indomethacin co-treated with bisphenol A] results in increased expression of EMX2OS mRNA (PMID 28628672)
- [INS protein co-treated with Dexamethasone co-treated with 1-Methyl-3-isobutylxanthine co-treated with Indomethacin co-treated with bisphenol F] results in increased expression of EN1 mRNA (PMID 28628672)
- [INS protein co-treated with Dexamethasone co-treated with 1-Methyl-3-isobutylxanthine co-treated with Indomethacin co-treated with bisphenol S] results in increased expression of EN1 mRNA (PMID 28628672)
- [INS protein co-treated with Dexamethasone co-treated with 1-Methyl-3-isobutylxanthine co-treated with Indomethacin co-treated with bisphenol A] results in decreased expression of ENO1 mRNA (PMID 28628672)
- [INS protein co-treated with Dexamethasone co-treated with 1-Methyl-3-isobutylxanthine co-treated with Indomethacin co-treated with bisphenol S] results in increased expression of ENO2 mRNA (PMID 28628672)
- [INS protein co-treated with Dexamethasone co-treated with 1-Methyl-3-isobutylxanthine co-treated with Indomethacin co-treated with bisphenol S] results in decreased expression of ENO3 mRNA (PMID 28628672)
- [INS protein co-treated with Dexamethasone co-treated with 1-Methyl-3-isobutylxanthine co-treated with Indomethacin co-treated with bisphenol A] results in increased expression of ENPP1 mRNA (PMID 28628672)
- [INS protein co-treated with Dexamethasone co-treated with 1-Methyl-3-isobutylxanthine co-treated with Indomethacin co-treated with bisphenol F] results in increased expression of ENPP1 mRNA (PMID 28628672)
- [INS protein co-treated with Dexamethasone co-treated with 1-Methyl-3-isobutylxanthine co-treated with Indomethacin] results in increased expression of ENPP1 mRNA (PMID 28628672)
- [INS protein co-treated with Dexamethasone co-treated with 1-Methyl-3-isobutylxanthine co-treated with Indomethacin co-treated with bisphenol A] results in decreased expression of ENPP2 mRNA (PMID 28628672)
- [INS protein co-treated with Dexamethasone co-treated with 1-Methyl-3-isobutylxanthine co-treated with Indomethacin co-treated with bisphenol F] results in decreased expression of ENPP2 mRNA (PMID 28628672)
- [INS protein co-treated with Dexamethasone co-treated with 1-Methyl-3-isobutylxanthine co-treated with Indomethacin co-treated with bisphenol A] results in increased expression of ENTPD4 mRNA (PMID 28628672)
- [INS protein co-treated with Dexamethasone co-treated with 1-Methyl-3-isobutylxanthine co-treated with Indomethacin co-treated with bisphenol A] results in decreased expression of ENTPD6 mRNA (PMID 28628672)
- [INS protein co-treated with Dexamethasone co-treated with 1-Methyl-3-isobutylxanthine co-treated with Indomethacin co-treated with bisphenol F] results in decreased expression of ENTPD6 mRNA (PMID 28628672)
- [INS protein co-treated with Dexamethasone co-treated with 1-Methyl-3-isobutylxanthine co-treated with Indomethacin co-treated with bisphenol S] results in increased expression of ENY2 mRNA (PMID 28628672)
- [INS protein co-treated with Dexamethasone co-treated with 1-Methyl-3-isobutylxanthine co-treated with Indomethacin co-treated with bisphenol F] results in decreased expression of EOGT mRNA (PMID 28628672)
- [INS protein co-treated with Dexamethasone co-treated with 1-Methyl-3-isobutylxanthine co-treated with Indomethacin co-treated with bisphenol A] results in decreased expression of EP400 mRNA (PMID 28628672)
- [INS protein co-treated with Dexamethasone co-treated with 1-Methyl-3-isobutylxanthine co-treated with Indomethacin co-treated with bisphenol F] results in decreased expression of EP400 mRNA (PMID 28628672)
- [INS protein co-treated with Dexamethasone co-treated with 1-Methyl-3-isobutylxanthine co-treated with Indomethacin co-treated with bisphenol S] results in decreased expression of EP400 mRNA (PMID 28628672)
- [INS protein co-treated with Dexamethasone co-treated with 1-Methyl-3-isobutylxanthine co-treated with Indomethacin co-treated with bisphenol S] results in increased expression of EPB41L1 mRNA (PMID 28628672)
- [INS protein co-treated with Dexamethasone co-treated with 1-Methyl-3-isobutylxanthine co-treated with Indomethacin co-treated with bisphenol A] results in increased expression of EPB41L4B mRNA (PMID 28628672)
